Ortholog: small subunit ribosomal protein S17
KEGG ortholog K02961
Symbol: RP-S17, MRPS17, rpsQ

[Pathways]
Ribosome (map03010)

[Functional classification]
KEGG Orthology (KO) > Brite Hierarchies > Protein families: genetic information processing > Ribosome
Ribosome > Ribosomal proteins > Mitochondria/ Chloroplast > Small subunit
Ribosome > Ribosomal proteins > Bacteria > Small subunit
Ribosome > Ribosomal proteins > Archaea > Small subunit
Ribosomal proteins [br01610.html] > Ribosomal proteins in prokaryotes and eukaryotes

[Genes in model organisms]
Homo sapiens (human): MRPS17
Mus musculus (house mouse): Mrps17
Drosophila melanogaster (fruit fly): mRpS17
Caenorhabditis elegans (nematode): mrps-17
Saccharomyces cerevisiae (budding yeast): MRPS17
Arabidopsis thaliana (thale cress): emb1129, RPS17, AT3G18880
Escherichia coli K-12 MG1655: rpsQ
Bacillus subtilis subsp. subtilis 168: rpsQ
Rattus norvegicus (rat): Mrps17
Danio rerio (zebrafish): mrps17
Oryza sativa japonica (Japanese rice): CS17, 4345370
Mycobacterium tuberculosis H37Rv: rpsQ
Pseudomonas aeruginosa PAO1: rpsQ
Synechocystis sp. PCC 6803: rps17

[Cross-references]
COG: COG0186
GO: 0005763 0022627

[References]
Bubunenko M et al. Essentiality of ribosomal and transcription antitermination proteins analyzed by systematic gene replacement in Escherichia coli. J Bacteriol 189:2844-53 (2007) doi:10.1128/JB.01713-06
Hanlon SE et al. Analysis of the meiotic role of the mitochondrial ribosomal proteins Mrps17 and Mrpl37 in Saccharomyces cerevisiae. Yeast 21:1241-52 (2004) doi:10.1002/yea.1174
